Organism: Streptococcus gordonii (strain Challis / ATCC 35105 / BCRC 15272 / CH1 / DL1 / V288)

Sub-pathway: malonyl-CoA from acetyl-CoA
Step 1 of 1: Acetyl-coenzyme A carboxylase carboxyl transferase subunit alpha, gene accA (SGO_1687), UniProt A8AYV4, EC 2.1.3.15
  N(6)-carboxybiotinyl-L-lysyl-[protein] + acetyl-CoA = N(6)-biotinyl-L-lysyl-[protein] + malonyl-CoA [RHEA:54728]
  Location: Cytoplasm
  Evidence for the pathway: by sequence model

Pathway: malonyl-CoA biosynthesis (lipid metabolism) in Streptococcus gordonii (strain Challis / ATCC 35105 / BCRC 15272 / CH1 / DL1 / V288).
